MAVS (mitochondrial antiviral signaling protein)
Signalling relations curated in SPIKE. Organism: Homo sapiens.

- Upstream: IFIH1 activates (+) MAVS by physical interaction [Kawai 2006, PMID 16410796]
- Upstream: RIGI activates (+) MAVS by physical interaction [Meylan 2005, PMID 16177806]
- Upstream: ITCH inhibits (-) MAVS by ubiquitination [You 2009, PMID 19881509]
- Upstream: dsRNA activates (+) MAVS by physical interaction [Chau 2008, PMID 18353649]
- Upstream: Viral DNA activates (+) MAVS by physical interaction [Chau 2008, PMID 18353649]
- Downstream: MAVS activates (+) TBK1 by physical interaction [Zhong 2006, PMID 16753195]
- Downstream: MAVS activates (+) IKK by physical interaction, acting on IKBKB [Meylan 2005, PMID 16177806]
- Interacts with: CYLD (IP) [PMID 18636086]; IKBKE (Y2H) [PMID 16177806, 17145710]; ABL1 (IP) [PMID 19914245]; CHUK (Y2H) [PMID 16177806, 17145710]; RIGI (Y2H) [PMID 17145710]; IKBKB (Y2H) [PMID 16177806, 17145710]